Caption: Lipid metabolism pathways in C. elegans. 16 lipid metabolism pathways are integrated into a lipid metabolism network. Genes were colored based on their data resources (see Figure ). Black arrows linked different substrates. Two continuous black arrows indicate that there are more than two reactions. The dashed green arrow was used to link different pathways. The Green circle surround linked the pathway name.
Paper: Comparative genomics and functional study of lipid metabolic genes in Caenorhabditis elegans. Yuru Zhang, et al. BMC Genomics. 2013;14:164-164. PMC3602672, F2
Pathway figure: Lipid metabolism pathways in C
